# Neurohypophyseal diabetes insipidus
KEGG disease H00253
Also called: Central diabetes insipidus
Category: Endocrine and metabolic disease

Neurohypophyseal diabetes insipidus (NDI), also known as central diabetes insipidus, is a heterogeneous condition characterized by polyuria and polydipsia caused by defect of antidiuretic hormone secreted from the pituitary gland.

Genes
* AVP (arginine vasopressin)

Pathways
* Vasopressin-regulated water reabsorption (hsa04962)

Networks
* Hormone/cytokine signaling (nt06325)

Drugs
* Desmopressin acetate

Parent group
* Disorders of antidiuretic hormone (ADH) secretion

Classification
* Human diseases in ICD-11 classification > 05 Endocrine, nutritional or metabolic diseases > Endocrine diseases > Disorders of the pituitary hormone system > 5A61  Hypofunction or certain other specified disorders of pituitary gland
* Pathway-based classification of diseases > Endocrine system > nt06325  Hormone/cytokine signaling

Cross-references
* ICD-11: 5A61.5
* MeSH: D020790
* OMIM: 125700

References
* Christensen JH and Rittig S. Familial neurohypophyseal diabetes insipidus--an update. Semin Nephrol 26:209-23 (2006) doi:10.1016/j.semnephrol.2006.03.003
* Christensen JH et al. Autosomal dominant familial neurohypophyseal diabetes insipidus. APMIS Suppl 92-5 (2003)
